Organism: Mus musculus

Receptors in cell-cell communication lists:
1. Kcnj6 (G protein-activated inward rectifier potassium channel 2): listed by CellTalkDB; PMID 27074662

Ligand: Gng2
Protein name: Guanine nucleotide-binding protein G(I)/G(S)/G(O) subunit gamma-2